Reaction: H2O + Rab3A-GTP <-> Phosphate + Rab3A-GDP (SABIO-RK)

Homo sapiens: enzyme, RAB3GAP1 (Q15042). Source: Biochemical characterization of Rab3-GTPase-activating protein reveals a mechanism similar to that of Ras-GAP (PMID 10859313).
  - Rab3A-GTP + H2O => Rab3A-GDP + Phosphate; rate law Michaelis-Menten; recombinant; pH 8, 25 °C; Kd(Rab3A-GTP) 7.5e-05 ± 2.8e-05 M, Km(Rab3A-GTP) 7.5e-05 ± 1e-05 M, kcat 1 ± 0.3 s^-1, concentration(unknown compound) 5e-08 M, concentration(Rab3A-GTP) 0 to 0.0002 M
  - Rab3A-GTP + H2O => Rab3A-GDP + Phosphate; inhibited by Rab3A-Q81L-GTP
  - Rab3A-GTP + H2O => Phosphate + Rab3A-GDP; inhibited by Rab3A-GDP-AlFx